# Goxalapladib (USAN)
KEGG drug D04368

Properties
Formula: C40H39F5N4O3
Exact mass: 718.2942
Mol weight: 718.75

Efficacy
Anti-atherosclerotic, Lipoprotein-associated phospholipase A2 (LP-PLA2) inhibitor

Targets
PLA2G7 (LP-PLA2)

Pathways of the targets
Ether lipid metabolism (hsa00565)

Classification
Target-based classification of drugs > Enzymes > Hydrolases (EC3) > Carboxylic-ester hydrolases > PLA2G7 (LP-PLA2)

Comment
Treatment of atherosclerosis

Cross-references
CAS: 412950-27-7
PubChem: 47206268
LigandBox: D04368
